EbgR regulon
Vibrio vulnificus CMCP6, RegPrecise 3

Biological process: Galactosides utilization
Effector: Beta-galactosides
Regulator family: LacI
Regulator locus tag: VV1_1769
Regulog: EbgR - Vibrionales
Regulator type: Transcription factor
Regulation mode: repressor
Size: 6 genes in 2 operons
Method: comparative genomics reconstruction; positions are relative to the first gene's start codon

Regulated operons:
- ebgR. Site: TCGATTTTTACTAAAAAAACG at -102 (score 4.3). Genes: ebgR (VV1_1769): Evolved beta-D-galactosidase transcriptional repressor, LacI family.
- ebgA-ebgC-ygjI-ygjI-SSF48208. Sites: ATTCTATTTAGTAAAAGTTTT at -107 (score 5.2); AAAAGTTTTACTAATATATTT at -95 (score 5.9). Genes: ebgA (VV1_1767): Evolved beta-D-galactosidase, alpha subunit; ebgC (VV1_1766): Evolved beta-D-galactosidase, beta subunit; ygjI (VV1_1765): predicted beta-galactoside transporter, AAP family; ygjI (VV1_1764): predicted beta-galactoside transporter, AAP family; SSF48208 (VV1_1763): putative glucosyl hydrolase precursor.
